MNXR135970: Phospholipase A2 (phosphatidylethanolamine, n-C18:0) (periplasm)

Reaction: octadecanoate + L-2-Lysophosphatidylethanolamine = phosphatidylethanolamine dioctadecanoyl + H2O
Not balanced or not checked.
Compounds:
- octadecanoate (MNXM236; chebi:25629), C18H35O2, charge -1, SMILES CCCCCCCCCCCCCCCCCC(=O)[O-]
- L-2-Lysophosphatidylethanolamine (MNXM728376; seedM:cpd12547), C6H13NO7P*, charge 0, SMILES [*]C(=O)OC[C@@H](O)COP(=O)([O-])OCC[NH3+]
- phosphatidylethanolamine dioctadecanoyl (MNXM733923; seedM:cpd15533)
- H2O (WATER; mnx:WATER), H2O, charge 0, SMILES [H]O[H]
EC numbers: 3.1.1.4 (phospholipase A2)

The same reaction in each source database:
- ModelSEED rxn09156 (Phospholipase A2 (phosphatidylethanolamine, n-C18:0) (periplasm); PLIPA2E180pp; Phospholipase A2 (phosphatidylethanolamine, n-C18:0)): H2O + phosphatidylethanolamine dioctadecanoyl = 3 H+ + ocdca + L-2-Lysophosphatidylethanolamine
